hydroxyproline transport system permease protein
KEGG ortholog K23063
Symbol: lhpN

[Pathways]
- ABC transporters (map02010)

[Functional classification]
- KEGG Orthology (KO) > Brite Hierarchies > Protein families: signaling and cellular processes > Transporters
- Transporters > ABC transporters, prokaryotic type > Phosphate and amino acid transporters > Hydroxyproline transporter

[Genes in model organisms]
- Pseudomonas aeruginosa PAO1: PA1257

[Cross-references]
- COG: COG0765
- TC: 3.A.1.3.21

[References]
- Li G and Lu CD. Molecular characterization of LhpR in control of hydroxyproline catabolism and transport in Pseudomonas aeruginosa PAO1. Microbiology 162:1232-42 (2016) doi:10.1099/mic.0.000300
